indole 2,3-dioxygenase
Rhea reaction RHEA:11212

Enzyme classification: EC 1.13.11.17, indole 2,3-dioxygenase
Equation: indole + O2 = 2-formamidobenzaldehyde
Left side:
- indole [1H-indole]: CHEBI:16881; formula C8H7N, charge 0; SMILES c1ccc2[nH]ccc2c1
- O2 [dioxygen]: CHEBI:15379; formula O2, charge 0; SMILES O=O
Right side:
- 2-formamidobenzaldehyde [2-formylphenylformamide]: CHEBI:18033; formula C8H7NO2, charge 0; SMILES O=CNc1ccccc1C=O
Reaction SMILES (left to right): C1=CC2=C/C=C\C=C\2N1.O=O>>[H]C(=O)NC1=C(C([H])=O)C=CC=C1
Status: approved, chemically balanced.
Gene Ontology function: GO:0047719 indole 2,3-dioxygenase activity
Cross-references: MetaCyc INDOLE-23-DIOXYGENASE-RXN; KEGG R02338

Literature: PMID:14170321, PMID:16662784, PMID:697856
